SIDT2 (Homo sapiens): relations recorded in Comparative Toxicogenomics Database
Pathway Commons computed the links between genes from records about chemicals. Many just mean that two genes share a chemical or a treatment in the cited papers.

SIDT2 controls expression of ELAVL1 [PMID 35302183]; MIR25 [PMID 35302183, 37451322]; NOX4 [PMID 35302183, 37451322]; SIRT3 [PMID 35302183].
SIDT2 has its expression controlled by INS [PMID 28628672].
SIDT2 is affected by (-)-demecolcine [PMID 23649840]; (-)-epigallocatechin 3-gallate [PMID 22079256]; 3-isobutyl-1-methyl-7H-xanthine [PMID 28628672]; 5-aza-2'-deoxycytidine [PMID 23300844]; Arsenic [PMID 18414638, 32525701]; FR900359 [PMID 37730182]; Lactic Acid [PMID 30851411]; N,N,N',N'-tetrakis(2-pyridylmethyl)ethylenediamine [PMID 12756304]; Vincristine [PMID 23649840]; acrylamide [PMID 32763439]; all-trans-retinoic acid [PMID 16249480]; amsacrine [PMID 37451322]; aristolochic acid A [PMID 33212167]; benzo[a]pyrene [PMID 32234424]; benzo[a]pyrene diol epoxide I [PMID 20382639]; bisphenol A [PMID 28628672]; bisphenol F [PMID 28628672]; cisplatin [PMID 23300844, 27392435]; copper(II) sulfate [PMID 19549813]; cyclosporin A [PMID 20106945, 27989131]; dexamethasone [PMID 28628672]; dicrotophos [PMID 28302478]; doxorubicin [PMID 29803840]; ethyl methanesulfonate [PMID 23649840]; formaldehyde [PMID 23649840].
SIDT2 is affected by hydralazine [PMID 17183730]; hydroquinone [PMID 35302183]; indometacin [PMID 28628672]; menadione [PMID 20044591]; methyl methanesulfonate [PMID 23649840]; perfluorononanoic acid [PMID 32588087]; phenobarbital [PMID 19159669]; potassium chromate [PMID 22079256]; sunitinib [PMID 31533062]; trichostatin A [PMID 24935251]; tunicamycin [PMID 22378314]; urethane [PMID 28818685]; valproic acid [PMID 17183730, 19101580, 23179753, 29154799]; zinc sulfate [PMID 12756304].